Candidate Drosophila melanogaster genes, from OCR of the figure and alias matching: fj, sav, hpo, kibra, Mer, wts, mats, yki, sd, Diap1, CycE, E2f1, lgt

Caption: Schematic representation of relationship between Lgl and Hippo pathway in Drosophila. (A) in Lgl+/+ cells, the induction of Hippo pathway is triggered; (B) in Lgl-/- cells, the down-regulation of Hippo pathway is occurred. Hpo tends to be more basolateral, and dRASSF and dSTRIPAK are mislocalized and colocalized with Hpo. The level of the phosphorylated Yki protein is downregulated, and Yki is translocated from the cytoplasm to the nucleus.
Paper: Lethal (2) Giant Larvae: An Indispensable Regulator of Cell Polarity and Cancer Development. Fang Cao, et al. Int J Biol Sci. 2015;11(4):380-389. PMC4366637, F5
Pathway figure: Schematic representation of relationship between Lgl and Hippo pathway in Drosophila
